2,5-dichloro-2,5-cyclohexadiene-1,4-diol:NAD+ oxidoreductase
KEGG reaction R05243

Equation
2,5-Dichloro-2,5-cyclohexadiene-1,4-diol + NAD+ <=> 2,5-Dichlorohydroquinone + NADH + H+

Compounds
  NAD+ (C00003, C21H28N7O14P2)
  NADH (C00004, C21H29N7O14P2)
  H+ (C00080, H)
  2,5-Dichloro-2,5-cyclohexadiene-1,4-diol (C06599, C6H6Cl2O2)
  2,5-Dichlorohydroquinone (C06600, C6H4Cl2O2)

Substrate-product pairs
  NAD+ / NADH (RC00001)
  2,5-Dichloro-2,5-cyclohexadiene-1,4-diol / 2,5-Dichlorohydroquinone (RC01305)

Pathways
  Chlorocyclohexane and chlorobenzene degradation (map00361)
  Metabolic pathways (map01100)
  Microbial metabolism in diverse environments (map01120)

Enzymes
  (EC 1.3.1.-)

Orthologs
  2,5-dichloro-2,5-cyclohexadiene-1,4-diol dehydrogenase 1 (linC, K15237)
  2,5-dichloro-2,5-cyclohexadiene-1,4-diol dehydrogenase 2 (linX, K15238)
